# MERTK (MER proto-oncogene, tyrosine kinase)

Organism: Homo sapiens
Source: PhosphoSitePlus kinase-substrate dataset
Notation: residue and position, then seven residues on each side, with modifiable residues in lower case

Substrates (6):
- AKT1 (AKT serine/threonine kinase 1): S473 RPHFPQFsysAsGtA in Pkinase_C (in vivo); T308 kDGAtMKtFCGtPEy in Pkinase (in vivo)
- MERTK (MER proto-oncogene, tyrosine kinase): Y749 FGLsKKIysGDyyRQ in PK_Tyr_Ser-Thr (in vivo and in vitro); Y754 KIysGDyyRQGRIAk in PK_Tyr_Ser-Thr (in vivo and in vitro); Y753 KKIysGDyyRQGRIA in PK_Tyr_Ser-Thr (in vivo and in vitro)
- MLKL (mixed lineage kinase domain like pseudokinase): Y376 DRVkstAyLSPQELE in PK_Tyr_Ser-Thr (in vivo)
- STAT3 (signal transducer and activator of transcription 3): Y705 DPGsAAPyLktKFIC (in vivo)
- STAT5A (signal transducer and activator of transcription 5A): Y694 LAkAVDGyVkPQIkQ (in vivo)
- STAT5B (signal transducer and activator of transcription 5B): Y699 tAkAVDGyVkPQIkQ (in vivo)
